Pathway figure: NFKB pro-inflammatory signaling by oxLDL
Paper: Modified Lipid Particle Recognition: A Link Between Atherosclerosis and Cancer?. Amy E. Hall, et al. Biology (Basel). 2025 Jun;14(6). PMC12189389, F2
Candidate Homo sapiens genes, from OCR of the figure and alias matching: OLR1, DECR1, CYBA, CYBB, DUOX1, DUOX2, NCF1, NCF2, NCF4, NOX1, NOX3, NOX4, NOX5, RAC1, AKT1, RAC2, RAC3, RHOG, ING1, PLEK, CLEC11A, AKAP13, NSFL1C, H3P37, CD33, STXBP1, IL9, RPSA, MAPK1, PSMD7, TP63, ARHGEF2, RABEPK, LANCL1, EBNA1BP2, BRMS1L, ARMH1, H3P28, CXCL10, CXCL11, CXCL12, CXCL13, CXCL14, CXCL9, PF4, CXCL1, CXCL2, CXCL3, CXCL5, CXCL6, CXCL8, PPBP, CCL2, ICAM1, VCAM1, TNF, IL1B, IL6, NFKB1, VEGFA, VEGFB, VEGFC, VEGFD, PGF

Caption: Regulation of NF-κB pro-inflammatory signaling by oxLDL. Schematic showing how LOX-1 and NADPH oxidase signaling regulates ROS production and pro-inflammatory signaling via NF-κB. The impact on other signaling pathways and gene expression are key features of such regulation. Generated using BioRender (www.biorender.com (accessed on 9 March 2025))
